Reaction: Pseudotropine <=> Calystegin A3
KEGG reaction R06737

Equation:
Pseudotropine <=> Calystegin A3

Compounds:
- Pseudotropine (C02066, C8H15NO)
- Calystegin A3 (C10850, C7H13NO3)

Substrate-product pairs:
- Pseudotropine / Calystegin A3 (RC01898)

Pathways:
- Tropane, piperidine and pyridine alkaloid biosynthesis (map00960)

Comment:
- multi-step reaction
